Causal activity model. Organism: Danio rerio.

1. activity of rnf220a [PMID 31336385]
   part of: spinal cord patterning [PMID 31336385]

Gene products: rnf220a

Model: enabled by rnf220a Drer